ANK2: pathway-derived functional interactions
Reactome functional interaction network. Organism: Homo sapiens.

ANK2 is functionally linked, without direction, to [same complex, shared input] ACTR10, ACTR1A, ARCN1, ARF4, ARFGAP1, ARFGAP2, ARFGAP3, BET1, BET1L, CAPZA1, CAPZA2, CAPZA3, CAPZB, CD55, CD59, COG1, COG2, COG3, COG4, COG5, COG6, COG7, COG8, COPA, COPB1, COPB2, COPE, COPG1, COPG2, COPZ1, COPZ2, DCTN1, DCTN2, DCTN3, DCTN4, DCTN5, DCTN6, DYNC1H1, DYNC1I1, DYNC1I2, DYNC1LI1, DYNC1LI2, DYNLL1, DYNLL2, FOLR1, GBF1, GOLGA2, GOLGB1, GORASP1, GOSR1, GOSR2, INS, KCNQ2, KCNQ3, KDELR1, L1CAM, RAB1B, SCN1B, SCN5A, SPTA1, SPTAN1, SPTB, SPTBN1, SPTBN2, SPTBN4, SPTBN5, STX5, TMED10, TMED2, TMED3, TMED7, TMED9, TMEM115, USO1, YKT6.
ANK2 is functionally linked, without direction, to [same complex] NFASC, NRCAM.